iIS312_Trypomastigote: Transport, Mitochondrial
Organism: Trypanosoma cruzi Dm28c
20 reactions.

1. Glycine passive transport to mitochondria
   Glycine [cytosol] ⇌ Glycine [mitochondria]

2. Pyruvate mitochondrial transport via proton symport
   H+ [cytosol] + Pyruvate [cytosol] → H+ [mitochondria] + Pyruvate [mitochondria]

3. Proline/H+ symporter, mitochondrial
   H+ [cytosol] + L-Proline [cytosol] ⇌ H+ [mitochondria] + L-Proline [mitochondria]

4. Acetyl-CoATransporter(mito/cytosol)
   Acetyl-CoA [cytosol] ⇌ Acetyl-CoA [mitochondria]

5. CoA transporter  mitochondrial   irreversible
   CoA [cytosol] ⇌ CoA [mitochondria]

6. Phosphate transporter  mitochondrial
   H+ [cytosol] + Phosphate [cytosol] ⇌ H+ [mitochondria] + Phosphate [mitochondria]

7. NH3 mitochondrial transport
   Ammonium [cytosol] ⇌ Ammonium [mitochondria]

8. ADP/ATP transporter, mitochondrial, EC 2.7.4.6
   ADP C10H12N5O10P2 [cytosol] + ATP C10H12N5O13P3 [mitochondria] → ADP C10H12N5O10P2 [mitochondria] + ATP C10H12N5O13P3 [cytosol]

9. O2 transport  diffusion
   O2 [cytosol] ⇌ O2 [mitochondria]

10. Oxaloacetatetransporter,mitochondrion
   Oxaloacetate [cytosol] ⇌ Oxaloacetate [mitochondria]

11. Acetate transport  mitochondrial
   Acetate [cytosol] ⇌ Acetate [mitochondria]

12. CO2 transport  diffusion   mitochondrial
   CO2 [cytosol] ⇌ CO2 [mitochondria]

13. Alanine transport from mitochondia to cytoplasm
   L-Alanine [mitochondria] ⇌ L-Alanine [cytosol]

14. H2O transport  mitochondrial
   H2O [cytosol] ⇌ H2O [mitochondria]

15. Threonine mitochondrial transport via proton symport
   H+ [cytosol] + L-Threonine [cytosol] ⇌ H+ [mitochondria] + L-Threonine [mitochondria]

16. Dicarboxylate/tricarboxylate carrier (mal:akg), mitochondrial
   2-Oxoglutarate [mitochondria] + L-Malate [cytosol] ⇌ 2-Oxoglutarate [cytosol] + L-Malate [mitochondria]

17. Dicarboxylate transport, mitochondrial
   L-Malate [cytosol] + Succinate [mitochondria] ⇌ L-Malate [mitochondria] + Succinate [cytosol]

18. Citrate transport  mitochondrial
   Citrate [cytosol] + L-Malate [mitochondria] ⇌ Citrate [mitochondria] + L-Malate [cytosol]

19. Aspartate glutamate transporter
   L-Aspartate [mitochondria] + L-Glutamate [cytosol] ⇌ L-Aspartate [cytosol] + L-Glutamate [mitochondria]

20. Aspartatetransport,mitochondrion
   L-Aspartate [cytosol] ⇌ L-Aspartate [mitochondria]